Riboflavin Metabolism in an organism that the file does not name
Subsystem of OptFlux repository model iBif452, a genome-scale metabolic model of an organism that the file does not name. It holds 3 reactions and 2 genes.

1. diaminohydroxyphosphoribosylaminopryrimidine deaminase (25drapp), EC 3.5.4.26
   H+ + H2O_H2O + 2,5-Diamino-6-(ribosylamino)-4-(3H)-pyrimidinone 5'-phosphate_C9H14N5O8P → Ammonium_H3N + 5-Amino-6-(5'-phosphoribosylamino)uracil_C9H13N4O9P  (cytosol)
   Genes: BIFADO_00679

2. 5-amino-6-(5-phosphoribosylamino)uracil reductase, EC 1.1.1.193
   H+ + NADPH_C21H30N7O17P3 + 5-Amino-6-(5'-phosphoribosylamino)uracil_C9H13N4O9P → NADP+_C21H28N7O17P3 + 5-Amino-6-(5'-phosphoribitylamino)uracil_C9H17N4O9P  (cytosol)
   Genes: BIFADO_00679

3. riboflavin kinase, EC 2.7.1.26
   ATP_C10H16N5O13P3 + Riboflavin_C17H20N4O6 → ADP_C10H15N5O10P2 + H+ + FMN_C17H21N4O9P  (cytosol)
   Genes: BIFADO_00612